SMR3B (submaxillary gland androgen regulated protein 3B)
Signalling relations curated in SPIKE. Organism: Homo sapiens.

Interacts with: MUC7 (Y2H) [PMID 16203048, 17145710]